Text mining of the figure suggests these Homo sapiens genes: SPTLC2, DES, SMS, ASAH2, CERS4, SPHK2, BAD, PTEN, GSK3A, GSK3B, TSC2, TSC1, MTOR

Paper: PMC8618899
Pathway figure: Time-Dependent Changes in Hepatic Sphingolipid Accumulation and PI3K/Akt/mTOR Signaling Pathway in a Rat Model of NAFLD
